# 2-acyl-sn-glycero-1-phospho-(2'-acyl-1'-sn-glycerol)

SwissLipids class SLM:000389977.
Parent class: acylglycerophosphoacylglycerol; Bismonoacylglycerolphosphate
Formula: C8H12O10PR2
SMILES: OC[C@@H](COP([O-])(=O)OC[C@H](CO)OC([*])=O)OC([*])=O
ChEBI: CHEBI:77720
Lipid structures in the class: 3570